Nitroaromatic-Red-Compounds (cpd27673) in ModelSEED biochemistry

formula CH5NOR, charge 1; SMILES *C[NH2+]O

Synonyms: a hydroxylamino group-containing compound

MetaCyc Nitroaromatic-Red-Compounds

Formed in:
- NADPH + Nitroaromatic-Ox-Compounds <=> NADP + Nitroaromatic-Red-Compounds (rxn20704, EC 1.-.-.-)
- NADH-P-OR-NOP + Nitroaromatic-Ox-Compounds <=> NAD-P-OR-NOP + Nitroaromatic-Red-Compounds (rxn40963, EC 1.7.1.-)
Consumed in:
- H2O + 2 NADP + Nitroaromatic-Red-Compounds <=> 2 NADPH + 3 H+ + a primary nitroalkane (rxn59020)
- H2O + 2 NAD-P-OR-NOP + Nitroaromatic-Red-Compounds <=> 3 H+ + 2 NADH-P-OR-NOP + a primary nitroalkane (rxn59582)